T3SS secreted effector ADP-ribosyltransferase EspJ
KEGG ortholog K23648
Symbol: espJ

[Pathways]
  Pathogenic Escherichia coli infection (map05130)

[Networks]
  Pathogenic Escherichia coli (nt06180)
  Escherichia EspJ to IGG-FCGR-RAC signaling pathway (N01091)
  Escherichia EspJ/Tir to Actin signaling pathway (N01093)

[References]
  Dahan S et al. EspJ is a prophage-carried type III effector protein of attaching and effacing pathogens that modulates infection dynamics. Infect Immun 73:679-86 (2005) doi:10.1128/IAI.73.2.679-686.2005
